# Prophage CP4-57 integrase (intA, b2622, UniProt P32053)

Organism: Escherichia coli K-12 MG1655
General function: viral entry into host cell
Specific function: Integrase is necessary for integration of the phage into the host genome by site-specific recombination. In conjunction with excisionase, integrase is also necessary for excision of the prophage from the host genome.

## Gene Ontology
Function: DNA binding; DNA recombination; prophage integrase activity; provirus; provirus excision; viral entry into host cell